Dihydrostreptomycin Sulfate
Mus musculus, Comparative Toxicogenomics Database, MeSH D004096

Interactions in context:
- TMC1 protein mutant form results in decreased susceptibility to Dihydrostreptomycin Sulfate (PMID 26758827)
